Cangrelor tetrasodium (USAN)
KEGG drug D03361
Also called: Kengreal (TN)

## Properties
* Formula: C17H21Cl2F3N5O12P3S2. 4Na
* Exact mass: 862.8761
* Mol weight: 864.29

## Efficacy
* Platelet aggregation inhibitor, Purinergic receptor P2Y12 antagonist

## Diseases
* Myocardial infarction

## Targets
* P2RY12

## Pathways of the targets
* Platelet activation (hsa04611)

## Class
* Blood modifier agent
* DG01950  Antithrombotic agent
* DG01712  Antiplatelet agent
* DG01809  P2Y12 receptor antagonist

## Classification
* Anatomical Therapeutic Chemical (ATC) classification > B BLOOD AND BLOOD FORMING ORGANS > B01 ANTITHROMBOTIC AGENTS > B01A ANTITHROMBOTIC AGENTS > B01AC Platelet aggregation inhibitors excl. heparin > B01AC25 Cangrelor
* Drug groups > Blood modifier agent > DG01950  Antithrombotic agent > DG01712  Antiplatelet agent > DG01294  Cangrelor
* Drug groups > Blood modifier agent > DG01809  P2Y12 receptor antagonist > DG01294  Cangrelor
* Target-based classification of drugs > G Protein-coupled receptors > Rhodopsin family > Purine / pyrimidine > P2RY12

## Comment
* ATC code: B01AC25
* Chemical structure group: DG01294
* Product (DG01294): D03361<US>

## Cross-references
* CAS: 163706-36-3
* PubChem: 17397510
* ChEBI: 90836
* LigandBox: D03361
